Glycan: (Gal)2 (GlcNAc)5 (LFuc)1 (Man)3 (Asn)1
KEGG glycan G10779

Properties
  Mass: 1972.8 (Asn)
  Composition: (Gal)2 (GlcNAc)5 (LFuc)1 (Man)3 (Asn)1
